Pathway figure: Putative circuit-level and molecular mechanisms of stressinduced anhedonia
Paper: From Stress to Anhedonia: Molecular Processes through Functional Circuits. Colin H Stanton, et al. Trends Neurosci. 2019 Jan;42(1):23-42. PMC6344037, F1
Text mining of the figure suggests these Mus musculus genes: crf, da, Msn, Cnst

Caption: (A) In studies using social defeat stress in mice (applied over 10 days), an increase in the firing rate of VTA dopamine neurons was observed, but only in the “susceptible” group (those animals that developed anhedonic-like behaviors following stress) [–]. Chronic mild stress (4–7 weeks) decreased the number of spontaneously active VTA dopamine neurons [,,]. (B) Some work suggests that increased mPFC excitability could suppress activity in the mesolimbic pathway [,]. (C) Endogenous CRF release in VTA seems to mediate the effect of restraint stress on motivation to work for food reward, likely by decreasing phasic dopamine responses to reward []. (D) GLP-1 signaling appears to mediate the hypophagic effects of restraint stress [], likely by decreasing the rewarding value of food []. GLP-1 neurons in cNST project directly to VTA and NAc [], where they appear to influence dopaminergic functioning, although the direction of the effect is unclear [–]. More research is needed to assess whether GLP-1 neurons (and other homeostatic energy systems) contribute to stress-induced anhedonia. (E) Inflammation may inhibit dopamine availability [], either by inhibiting the function of enzymes in the dopamine biosynthetic pathway (see []) or by creating oxidative stress through increased kynurenine []. BST, bed nucleus of the stria terminalis; cNST, caudate nucleus of the solitary tract; CRF, corticotropin-releasing factor; DA, dopamine; GLP-1, glucagonlike peptide-1; mPFC, medial prefrontal cortex; MSN, medium spiny neuron; NAc, nucleus accumbens; PVN, hypothalamic paraventricular nucleus; VTA, ventral tegmental area.
